Mrpl28 (MGI:MGI:1915861)
Organism: Mus musculus
Type: Gene Ontology causal activity model

Other statements:
- Mrpl28 (located in mitochondrion) [high throughput direct assay: PMID 18614015]